LONRF1: innate immunity interactions
Curated in InnateDB. Organism: Homo sapiens.

ALAS1 interacts with LONRF1 (physical association). two hybrid, PMID 25416956
BYSL interacts with LONRF1 (physical association). two hybrid, PMID 25416956
XIAP interacts with LONRF1 (physical association). two hybrid, PMID 25416956